Organism: Mus musculus
Source: CORUM
Purification: coimmunoprecipitation
Reference: PMID 11782478

Subunits (2):
- Arnt (aryl hydrocarbon receptor nuclear translocator): Aryl hydrocarbon receptor nuclear translocator
- Sim1 (single-minded family bHLH transcription factor 1): Single-minded homolog 1

Complex: Arnt-Sim1 complex
The murine SIM factors, in combination with ARNT, attenuate transcription from the hypoxia-inducible erythropoietin (EPO) enhancer during hypoxia.
Functions: metabolic process
